Phenylpropanoid biosynthesis pathway
FaTRAB1, a bZIP transcription factor, enhances anthocyanin biosynthesis in strawberry leaves via tissue-specific regulation. Min Yang, et al. PLoS Genet. 2025 Sep;21(9). PMC12494280, F5

Heatmap visualization used log2(FPKM) values, FPKM value with log2FC < 0.5. Phenylalanine ammonia-lyase (PAL), cinnamate 4-hydroxylase (C4H), 4-Coumarate-CoA ligase (4CL), chalcone synthase (CHS), chalcone isomerase (CHI), flavanone 3-hydroxylase (F3H), flavonol synthase (FLS), flavonoid 3’-hydroxylase (F3’H), flavonoid 3’,5’-hydroxylase (F3’5’H), dihydroflavonol 4-reductase (DFR), anthocyanidin synthase (ANS), anthocyanidin reductase (ANR), UDP-glucose: flavonoid 3-O-glucosyltransferase (UFGT), anthocyanidin 3-O-glucosyltransferase (3GT), anthocyanidin 3,5-O-diglucosyltransferase (3,5GT), UDP-glycosyltransferase (UGT), O-Methyltransferase (OMT), hydroxycinnamoyl-CoA shikimate/quinate transferase (HCT), cinnamoyl-CoA reductase (CCR), caffeoyl shikimate esterase (CSE), cinnamyl alcohol dehydrogenase (CAD)
